# (10Z,13Z,16Z,19Z,22Z,25Z)-Octacosahexaenoyl-CoA
KEGG compound C21959

## Properties
- Formula: C49H78N7O17P3S
- Exact mass: 1161.4388
- Mol weight: 1162.17

## Pathways
- Biosynthesis of unsaturated fatty acids (map01040)
- Metabolic pathways (map01100)
- Fatty acid metabolism (map01212)

## Classification
- Lipids > FA  Fatty acyls > FA07 Fatty esters > FA0705 Fatty acyl CoAs

## Cross-references
- PubChem: 376218992
